Candidate Homo sapiens genes, from OCR of the figure and alias matching: VEGFC, PIGF, VEGFB, VEGFA, SRC

Caption: A schematic of the angiogenesis pathway, angiogenesis inhibitors, and the most promising biomarker techniques.Notes: A: Aflibercept; B: bevacizumab.Abbreviations: CTCs, circulating tumor cells; ctDNA, circulating tumor DNA; ctRNA, circulating tRNA; mRNA, microRNA; R, regorafenib; Ram, ramucirumab; VEGF, vascular endothelial growth factor.
Paper: Biomarkers of Angiogenesis in Colorectal Cancer. Luay Mousa, et al. Biomark Cancer. 2015;7(Suppl 1):13-19. PMC4624093, F1
Pathway figure: Biomarkers of Angiogenesis in Colorectal Cancer
